Reaction: L-gamma-Glutamyl-L-alpha-aminobutyrate (MNXM163835) + ADP (MNXM40333) + phosphate (MNXM9) = (2S)-2-aminobutanoate (MNXM17054) + ATP (MNXM3) + L-glutamate (MNXM741173)
Not balanced or not checked.
Compounds:
- L-gamma-Glutamyl-L-alpha-aminobutyrate (MNXM163835; sabiorkM:21278)
- ADP (MNXM40333; chebi:456216), C10H12N5O10P2, charge -3, SMILES NC1=NC=NC2=C1N=CN2[C@@H]1O[C@H](COP(=O)([O-])OP(=O)([O-])[O-])[C@@H](O)[C@H]1O
- phosphate (MNXM9; chebi:43474), HO4P, charge -2, SMILES [H]OP(=O)([O-])[O-]
- (2S)-2-aminobutanoate (MNXM17054; chebi:74359), C4H9NO2, charge 0, SMILES CC[C@H]([NH3+])C(=O)[O-]
- ATP (MNXM3; chebi:30616), C10H12N5O13P3, charge -4, SMILES NC1=NC=NC2=C1N=CN2[C@@H]1O[C@H](COP(=O)([O-])OP(=O)([O-])OP(=O)([O-])[O-])[C@@H](O)[C@H]1O
- L-glutamate (MNXM741173; chebi:29985), C5H8NO4, charge -1, SMILES [NH3+][C@@H](CCC(=O)[O-])C(=O)[O-]

The same reaction in each source database:
- SABIO-RK: ATP + L-Glutamate + L-alpha-Aminobutyrate = ADP + Phosphate + L-gamma-Glutamyl-L-alpha-aminobutyrate

Names: glutamate--cysteine ligase
EC numbers: 6.3.2.2 (glutamate--cysteine ligase)
Source identifiers: SABIO-RK 7203
MetaNetX MNXR133277
